MNXR138788: Retinyl ester hydrolase (11-cis)

Reaction: 11-cis-retinol + R total 2 position = Fatty acid 11-cis-retinol + H2O
Not balanced or not checked.
Compounds:
- 11-cis-retinol (MNXM1363772; chebi:16302), C20H30O, charge 0, SMILES CC1=C(/C=C/C(C)=C/C=C\C(C)=C\CO)C(C)(C)CCC1
- R total 2 position (MNXM739609; biggM:Rtotal2), CO2*, charge -1, SMILES [*]C(=O)[O-]
- Fatty acid 11-cis-retinol (MNXM146564; biggM:11_cis_retfa)
- H2O (WATER; mnx:WATER), H2O, charge 0, SMILES [H]O[H]

The same reaction in each source database:
- BiGG RETH2 (Retinyl ester hydrolase (11-cis)): H+ + R total 2 position + 11-cis-Retinol = H2O H2O + Fatty acid 11-cis-retinol
- BiGG RETH2e (Retinyl ester hydrolase (11-cis), extracellular): H+ + R total 2 position + 11-cis-Retinol = H2O H2O + Fatty acid 11-cis-retinol
